alpha-L-Rha-(1->2)-alpha-D-Man-(1->2)-alpha-D-Man-(1->3)-alpha-D-Gal-di-trans,octa-cis-undecaprenyl diphosphate (cpd39314) in ModelSEED biochemistry

formula C79H130O26P2, charge -2; SMILES CC(C)=CCC/C(C)=C/CC/C(C)=C/CC/C(C)=C\CC/C(C)=C\CC/C(C)=C\CC/C(C)=C\CC/C(C)=C\CC/C(C)=C\CC/C(C)=C\CC/C(C)=C\COP(=O)([O-])OP(=O)([O-])O[C@H]1O[C@H](CO)[C@H](O)[C@H](O[C@H]2O[C@H](CO)[C@@H](O)[C@H](O)[C@@H]2O[C@H]2O[C@H](CO)[C@@H](O)[C@H](O)[C@@H]2O[C@@H]2O[C@@H](C)[C@H](O)[C@@H](O)[C@H]2O)[C@H]1O; InChIKey ACQGDWIIHAHMOT-LMARRCNHSA-L

Synonyms: alpha-L-Rha-(1->2)-alpha-D-Man-(1->2)-alpha-D-Man-(1->3)-alpha-D-Gal-PP-Und; alpha-L-rhamnopyranosyl-(1->2)-alpha-D-mannopyranosyl-(1->2)-alpha-D-mannopyranosyl-(1->3)-alpha-D-galactopyranosyl-ditrans,octacis-undecaprenyl diphosphate; alpha-L-rhamnosyl-(1->2)-alpha-D-mannopyranosyl-(1->2)-alpha-D-mannopyranosyl-(1->3)-alpha-D-galactopyranosyl-diphospholipid; alpha-L-rhamnosyl-(1->2)-alpha-D-mannopyranosyl-(1->2)-alpha-D-mannopyranosyl-(1->3)-alpha-D-galactopyranosyl-diphosphoundecaprenol

MetaCyc CPD-23733; ChEBI 167472

Formed in:
- dTDP-rhamnose + alpha-D-Man-(1->2)-alpha-D-Man-(1->3)-alpha-D-Gal-di-trans,octa-cis-undecaprenyl diphosphate <=> H+ + dTDP + alpha-L-Rha-(1->2)-alpha-D-Man-(1->2)-alpha-D-Man-(1->3)-alpha-D-Gal-di-trans,octa-cis-undecaprenyl diphosphate (rxn56210)
Consumed in:
- Acetyl-CoA + alpha-L-Rha-(1->2)-alpha-D-Man-(1->2)-alpha-D-Man-(1->3)-alpha-D-Gal-di-trans,octa-cis-undecaprenyl diphosphate <=> CoA + alpha-L-2OAcRha-(1->2)-alpha-D-Man-(1->2)-alpha-D-Man-(1->3)-alpha-D-Gal-di-trans,octa-cis-undecaprenyl diphosphate (rxn56206)